MNXR109427: R05252

Reaction: 4-chlorobenzoate = 4-Chlorobenzaldehyde + H2O
Not balanced or not checked.
Compounds:
- 4-chlorobenzoate (MNXM1459; chebi:17861), C7H4ClO2, charge -1, SMILES O=C([O-])C1=CC=C(Cl)C=C1
- 4-Chlorobenzaldehyde (MNXM6874; keggC:C06648), C7H5ClO, charge 0, SMILES O=CC1=CC=C(Cl)C=C1
- H2O (WATER; mnx:WATER), H2O, charge 0, SMILES [H]O[H]
EC numbers: 1.2.-.-

The same reaction in each source database:
- KEGG R05252: 4-Chlorobenzoate <=> 4-Chlorobenzaldehyde + H2O
- ModelSEED rxn03566 (R05252): 3 H+ + 4-Chlorobenzoate = H2O + 4-Chlorobenzaldehyde
